Caption: Schematic representation of B7-H3 effects in EMT of lung adenocarcinoma. B7-H3-induced signaling upregulates SIRT1 through the PI3K/AKT pathway, thereby promoting EMT activation of lung adenocarcinoma cells. SIRT1, Sirtuin 1; EMT, epithelial-mesenchymal transition.
Paper: B7-H3 promotes the epithelial-mesenchymal transition of NSCLC by targeting SIRT1 through the PI3K/AKT pathway. Haixiu Liao, et al. Mol Med Rep. 2022 Mar;25(3):79. PMC8778653, F6
Pathway figure: B7-H3 promotes the epithelial-mesenchymal transition of NSCLC by targeting SIRT1 through the PI3K/AKT pathway
